Relations of Homo sapiens OR56A4 in Comparative Toxicogenomics Database, through Pathway Commons
Pathway Commons computed the links between genes from records about chemicals. Many just mean that two genes share a chemical or a treatment in the cited papers.

OR56A4 is affected by 2-palmitoylglycerol [PMID 37199045]; CGP 52608 [PMID 28238834]; benzo[a]pyrene [PMID 27901495].
OR56A4 is in a complex with RORA.